Pathway: menaquinone biosynthesis
Organism: Staphylococcus saprophyticus subsp. saprophyticus (strain ATCC 15305 / DSM 20229 / NCIMB 8711 / NCTC 7292 / S-41)

Class: Quinol/quinone metabolism

Member: 1,4-dihydroxy-2-naphthoyl-CoA synthase, gene menB (SSP1746), UniProt Q49WG8, EC 4.1.3.36
  2-succinylbenzoyl-CoA + H(+) = 1,4-dihydroxy-2-naphthoyl-CoA + H2O [RHEA:26562]
  Cofactors: hydrogencarbonate
  Evidence for the pathway: by sequence model
Member: 2-succinyl-5-enolpyruvyl-6-hydroxy-3-cyclohexene-1-carboxylate synthase, gene menD (SSP1748), UniProt Q49WG6, EC 2.2.1.9
  isochorismate + 2-oxoglutarate + H(+) = 5-enolpyruvoyl-6-hydroxy-2-succinyl-cyclohex-3-ene-1-carboxylate + CO2 [RHEA:25593]
  Cofactors: Mg(2+), Mn(2+), thiamine diphosphate
  Evidence for the pathway: by sequence model

Sub-pathway: menaquinol from 1,4-dihydroxy-2-naphthoate
Step 2 of 2: Demethylmenaquinone methyltransferase, gene menG (SSP1275), UniProt Q49XS5, EC 2.1.1.163
  a 2-demethylmenaquinol + S-adenosyl-L-methionine = a menaquinol + S-adenosyl-L-homocysteine + H(+) [RHEA:42640]
  Function: Methyltransferase required for the conversion of demethylmenaquinol (DMKH2) to menaquinol (MKH2).
  Evidence for the pathway: by sequence model
